A KEGG ortholog group

[Functional classification]
KEGG Orthology (KO) > Brite Hierarchies > Protein families: genetic information processing > Translation factors
Enzymes > 5. Isomerases > 5.6  Isomerases altering macromolecular conformation > 5.6.2  Enzymes altering nucleic acid conformation > 5.6.2.6  RNA 3'-5' helicase
Translation factors > Eukaryotic type > Initiation factors > Initiation associated factors

Name of this ortholog: ATP-dependent RNA helicase DHX29
KEGG ortholog K18995
Symbol: DHX29
EC: 5.6.2.6

[Genes in model organisms]
Homo sapiens (human): DHX29
Mus musculus (house mouse): Dhx29
Arabidopsis thaliana (thale cress): AT1G58060
Rattus norvegicus (rat): Dhx29
Danio rerio (zebrafish): dhx29
Schizosaccharomyces pombe (fission yeast): dhx29
Oryza sativa japonica (Japanese rice): 9267691

[Cross-references]
GO: 0034458

[References]
Pisareva VP et al. Translation initiation on mammalian mRNAs with structured 5'UTRs requires DExH-box protein DHX29. Cell 135:1237-50 (2008) PMID:19109895
